Differentially expressed proteins for SKBR3 cell line were analyzed using a manually curated structured network tool (Ingenuity Pathway Analysis)
Inferring predominant pathways in cellular models of breast cancer using limited sample proteomic profiling. Yogesh M Kulkarni, et al. BMC Cancer. 2010;10:291-291. PMC2896362, F5

Differentially expressed proteins for SKBR3 cell line were analyzed using a manually curated structured network tool (Ingenuity Pathway Analysis). A) Network ID 1 (p-value < 10-42) with function associated with cellular development, B) Network ID 2 (p-value < 10-27) with function associated with cell cycle. White nodes are proteins identified by IPA, grey nodes are proteins identified by IPA and 2-DE, blue node is identified by IPA and validated by immunoblotting, and red node is identified by IPA and 2-DE, and confirmed by immunoblotting.
